Relations of Homo sapiens UBE4B in Comparative Toxicogenomics Database, through Pathway Commons
This database curates links between chemicals and genes. Its gene-to-gene pairs are inferred by rule, often only because both genes are linked to the same chemical, so the cited papers may not show a direct effect.

UBE4B has its state changed by AQP7 [PMID 11972053, 32406909]; AQP9 [PMID 11972053, 19341753, 32406909]; AS3MT [PMID 28537708, 32406909]; CTSL [PMID 23968587, 32406909]; CXCL8 [PMID 25435355, 28238931]; GSTO1 [PMID 16930657, 32406909]; HSPA1A [PMID 25435355, 31730894]; PNP [PMID 12928150, 19248796, 32406909]; SLCO1B1 [PMID 16479312, 32406909].
UBE4B is affected by 2,3,7,8-tetrachlorodibenzodioxine [PMID 21570461, 22298810, 22574217]; 2,4-dibromophenyl 2,4,6-tribromophenyl ether [PMID 31675489]; 3,3',5,5'-tetrabromobisphenol A [PMID 31675489]; Arsenic Trioxide [PMID 20458559]; Delta(9)-tetrahydrocannabinol [PMID 29691375]; FR900359 [PMID 37730182]; N(alpha)-methyl-L-tryptophan [PMID 31054353]; Selenium [PMID 19244175]; Vitamin E [PMID 19244175]; aflatoxin B1 [PMID 30157460]; aristolochic acid A [PMID 33212167]; arsenite(3-) [PMID 32406909]; benzo[a]pyrene [PMID 25435355, 26238291, 27901495, 30157460]; benzo[e]pyrene [PMID 30157460]; bisphenol A [PMID 29275510, 31675489]; butanal [PMID 26079696]; caffeine [PMID 35688186]; carbamazepine [PMID 25979313]; cisplatin [PMID 27594783]; coumarin [PMID 35688186]; cyclosporin A [PMID 25562108]; decabromodiphenyl ether [PMID 31675489]; doxorubicin [PMID 29803840]; ivermectin [PMID 32959892]; leflunomide [PMID 28988120].
UBE4B is affected by methapyrilene [PMID 30157460]; paracetamol [PMID 21420995, 33387578]; perfluorohexanesulfonic acid [PMID 25812627]; perfluorononanoic acid [PMID 25812627]; sertraline [PMID 24865413]; temozolomide [PMID 31758290]; valproic acid [PMID 29154799].
UBE4B is in a complex with G3BP1.